# immune cell
Organism: Homo sapiens
Source: HPMR, functional category of intercellular communication
Parent category: receptor

Members (26):
- CD3G, KIR2DL1, KIR2DL2, KIR2DL3, KIR2DL4, KIR2DS1, KIR2DS2, KIR2DS3, KIR2DS4, KIR2DS5, KIR3DL1, KIR3DL2, KIR3DS1, KLRC1, KLRC2, KLRC3, KLRC4, KLRD1, KLRG1, KLRK1, NCR1, NCR2, NCR3, NECTIN1, NECTIN2, NECTIN4